# TRAF6 (TNF receptor associated factor 6)

Organism: Homo sapiens
Source: CollecTRI2
Regulator class: candidate transcription cofactor
Content: signed links from curated resources and from text mining of abstracts (ExTRI2); counts in brackets are statements of an increase or a decrease

Activated targets (170):
- CXCR4: ExTRI2 (2 up, 0 down); PMID 26582220, 26847475
- TXNIP: ExTRI2; PMID 31578830
- IGF1R: ExTRI2; PMID 25520502
- VCAM1: ExTRI2 (5 up, 0 down); PMID 24628691, 30736330, 35617999, 27683819, 36453131
- TRIM63: ExTRI2 (4 up, 0 down); PMID 24955790, 22290431, 32267572, 24715111, 28101181
- IL18: ExTRI2; PMID 16772369
- MMP9: ExTRI2 (12 up, 2 down); PMID 30571666, 24780563, 26769849, 23358926, 23055197, 22886393, 17084841, 26627263 and 4 more
- HK2: ExTRI2; PMID 34409101
- CXCL3: ExTRI2 (2 up, 0 down); PMID 33967693, 24967703, 19155515
- CDH2: ExTRI2; PMID 25746720
- CXCL8: ExTRI2 (15 up, 2 down); PMID 21457942, 11461907, 15069060, 28844021, 24337384, 17562285, 28506571, 12496252 and 7 more
- ADIPOQ: ExTRI2; PMID 26687459
- VIM: ExTRI2; PMID 38135696
- IRF7: ExTRI2 (5 up, 1 down); PMID 18710948, 22140520, 15361868, 19017798, 20392859, 30927622
- MAP2K4: ExTRI2; PMID 23393199
- FABP4: ExTRI2; PMID 26687459
- MMP3: ExTRI2; PMID 28506571
- ATG12: ExTRI2; PMID 22290431
- SELE: ExTRI2; PMID 11842086
- IFNA1: ExTRI2 (5 up, 0 down); PMID 15361868, 23685241, 26224488, 31969874, 15492225
- IL10: ExTRI2 (3 up, 1 down); PMID 15998638, 22935568, 24114841, 38153198
- CAMP: ExTRI2; PMID 28872665
- ZSCAN4: ExTRI2; PMID 29712904
- EOMES: ExTRI2; PMID 35526485
- PPARGC1B: ExTRI2; PMID 32700766
- CD86: ExTRI2 (2 up, 1 down); PMID 14499111, 38043934, 32317924
- GSK3B: ExTRI2 (2 up, 0 down); PMID 18202703, 18407828
- CCL22: ExTRI2 (2 up, 0 down); PMID 16932746, 19176615
- WNK2: ExTRI2; PMID 11809792
- IL15 (interleukin 15): ExTRI2 (2 up, 0 down); PMID 18583567
- NOX1: ExTRI2 (2 up, 0 down); PMID 27813153, 19543237
- STAT1: ExTRI2; PMID 17363736
- IKBKG: ExTRI2; PMID 24586659, 24270048
- MAP3K14: ExTRI2 (2 up, 0 down); PMID 9928991, 22842344
- MAPK8: ExTRI2 (17 up, 0 down); PMID 25700345, 33967693, 17633026, 12714497, 14960584, 22925919, 11402040, 10346818 and 9 more
- MAPT: ExTRI2; PMID 37977223
- TLR3: ExTRI2; PMID 21498625
- MALT1: ExTRI2 (9 up, 2 down); PMID 34767456, 30336982, 28052131, 17287209
- CSF3: ExTRI2; PMID 16393988
- ERN1: ExTRI2; PMID 23942232
- MYC: ExTRI2 (6 up, 0 down); PMID 31155734, 23794111, 35209718
- PRMT1: ExTRI2; PMID 33713122
- CASP1: ExTRI2; PMID 28436935
- CX3CL1: ExTRI2; PMID 26710229
- EIF2AK2: ExTRI2; PMID 23990781
- INHBB: ExTRI2; PMID 37858201
- PTGS2: ExTRI2 (7 up, 0 down); PMID 38043934, 20353767, 33183053, 22637723, 20556568, 36091773
- PSEN1: ExTRI2 (2 up, 0 down); PMID 23707529, 19012753, 18996842, 24399296
- OCLN: ExTRI2 (3 up, 0 down); PMID 29689277, 36303116, 36401163, 38216112
- DUSP1: ExTRI2; PMID 23918981
- IL12B (interleukin 12B): ExTRI2, GOA (3 up, 0 down); PMID 22412986, 11842086, 15385464, 28673093
- ATF2: ExTRI2 (2 up, 0 down); PMID 30763583
- FOS: ExTRI2 (2 up, 0 down); PMID 33574753, 33967763
- JUN: ExTRI2; PMID 23794111
- NFAT5 (nuclear factor of activated T cells 5): ExTRI2; PMID 22496647
- ICAM1: ExTRI2 (6 up, 1 down); PMID 10748240, 28844021, 30736330, 35617999, 27683819, 25843256
- CASP8: ExTRI2; PMID 16920630
- ACP5: ExTRI2; PMID 33183053
- IL17A: ExTRI2 (2 up, 0 down); PMID 38153198, 30089718
- FHL2: ExTRI2 (2 up, 0 down); PMID 18768464
- SSR4: ExTRI2; PMID 37367059
- CFD: ExTRI2; PMID 26687459
- STK4: ExTRI2; PMID 32975614
- FBXO32: ExTRI2 (2 up, 0 down); PMID 24955790, 22290431, 24715111
- RAB7A (RAB7A, member RAS oncogene family): ExTRI2; PMID 38016969
- IKBKB: ExTRI2; PMID 20659889
- CXCL12: ExTRI2; PMID 34516755
- HIF1A: ExTRI2 (11 up, 0 down); PMID 23722539, 30103950, 36678795, 27918549, 32504031, 34409101
- TJP1: ExTRI2 (3 up, 0 down); PMID 29689277, 36401163, 36303116
- PSMA1: ExTRI2; PMID 22685174
- MAVS: ExTRI2; PMID 26299329, 18984593
- MAP1LC3B: ExTRI2; PMID 22290431
- STAT6: ExTRI2; PMID 33017719
- CXCL16: ExTRI2; PMID 15890643
- F13A1: ExTRI2; PMID 11438463
- CD80: ExTRI2 (3 up, 1 down); PMID 17878362, 10623803, 12958312
- CDC42 (cell division cycle 42): ExTRI2; PMID 28024152
- PRMT5: ExTRI2; PMID 37173967
- IFNG: ExTRI2; PMID 30471110
- TBK1: ExTRI2; PMID 36098982
- SMAD3: ExTRI2; PMID 29577454
- RELA: ExTRI2 (7 up, 0 down); PMID 23358926, 23055197, 22886393, 29048680, 31330207, 21312055, 11416133
- ITGAE: ExTRI2 (2 up, 0 down); PMID 25909459
- TIFA: ExTRI2; PMID 29263897
- CYLD: ExTRI2; PMID 15226292
- ADAMTS4: ExTRI2 (2 up, 0 down); PMID 19342688
- CD274: ExTRI2 (5 up, 0 down); PMID 17363736, 35361799
- ALKBH1: ExTRI2; PMID 34493304
- CCN2: ExTRI2 (4 up, 0 down); PMID 22749815
- GJA1: ExTRI2; PMID 26807171
- CCND1: ExTRI2 (5 up, 2 down); PMID 22886393, 23358926, 23055197, 33072559, 29933112, 24755241, 31396572
- NFKBIZ (NFKB inhibitor zeta): ExTRI2; PMID 12565889
- MADCAM1: ExTRI2; PMID 12060722
- IRF3: ExTRI2; PMID 19996094
- FOXP3: ExTRI2 (2 up, 0 down); PMID 30886050, 27485827, 21401811
- MAPK1: ExTRI2 (6 up, 1 down); PMID 12881420, 9432981, 21362288, 29577454, 34337053
- CREB3L3: ExTRI2; PMID 27637329
- CXCR2: ExTRI2; PMID 33967693
- EPHB1: ExTRI2 (2 up, 0 down); PMID 33967693
- IDO1: ExTRI2; PMID 26881431
- CBL: ExTRI2; PMID 10635328
- MAP3K4: ExTRI2 (3 up, 0 down); PMID 23393199, 10882101, 11809792
- GZMB: ExTRI2; PMID 35526485
- NAMPT: ExTRI2 (2 up, 0 down); PMID 24459190
- NOS2: ExTRI2 (10 up, 0 down); PMID 27025258, 22044243, 10713108, 32553549, 38043934, 20353767, 22637723
- PAX7: ExTRI2 (3 up, 1 down); PMID 28942144, 26619121
- RAC1: ExTRI2 (4 up, 0 down); PMID 36155068, 16328957, 29114077
- DEFB4A: ExTRI2; PMID 17982039
- MST1: ExTRI2; PMID 32975614
- TNNT2: ExTRI2; PMID 26807171
- TGFBR1: ExTRI2; PMID 24399296, 18758450
- PIK3R1: ExTRI2; PMID 16569657
- TNFRSF12A: ExTRI2; PMID 22290431
- AKT1: ExTRI2 (35 up, 3 down); PMID 23907468, 22925919, 23263202, 34409101, 24206092, 25700345, 10635328, 19661270 and 21 more
- MAPK14: ExTRI2 (9 up, 1 down); PMID 33967693, 10318845, 25700345, 22925919, 15998638, 10346818, 21362288, 29577454 and 3 more
- STAT3 (signal transducer and activator of transcription 3): ExTRI2; PMID 17334229
- MMP1: ExTRI2; PMID 33183053
- MMP2: ExTRI2; PMID 27697099
- MAP3K8: ExTRI2; PMID 16371247
- IL33: ExTRI2; PMID 31435003
- IL13: ExTRI2 (3 up, 0 down); PMID 15898987, 18772140
- MAP3K5: ExTRI2 (7 up, 0 down); PMID 17724081, 34217994, 9774977, 35860009, 34591986, 16129676, 31077413
- CTSK: ExTRI2 (5 up, 0 down); PMID 17897792, 37367059, 21898547
- IRAK1: ExTRI2 (3 up, 0 down); PMID 18411265, 18347055, 25156638, 30872404
- LGMN (legumain): ExTRI2 (4 up, 0 down); PMID 27697099, 37977223, 24610907
- BSG: ExTRI2; PMID 20538003, 29463844
- MAP3K7: ExTRI2 (20 up, 0 down); PMID 22496778, 18758450, 28507161, 29515583, 22860133, 26320176, 20837137, 19112497 and 11 more
- CD24 (CD24 molecule): ExTRI2 (2 up, 0 down); PMID 26582220, 26847475
- NOS3: ExTRI2; PMID 17038532
- IL6: ExTRI2 (21 up, 6 down); PMID 17507094, 19091594, 17452998, 15905851, 32176411, 20136795, 33502650, 21457942 and 22 more
- F3: ExTRI2 (2 up, 0 down); PMID 21557901
- MMP13: ExTRI2 (6 up, 0 down); PMID 33502650, 17905570, 31053727, 28506571, 33183053
- SNHG16: ExTRI2; PMID 32436333
- CXCL13: ExTRI2 (2 up, 0 down); PMID 17982070
- HAMP: ExTRI2; PMID 29217822
- IL22: ExTRI2; PMID 31920708
- TNF: ExTRI2 (22 up, 1 down); PMID 20136795, 17507094, 22450746, 34048808, 36076424, 33177202, 25205119, 23918981 and 14 more
- NFATC1: ExTRI2 (12 up, 0 down); PMID 26600673, 17098490, 37367059, 24558484, 15678102, 33967763, 32700766, 27813153 and 3 more
- G6PD: ExTRI2 (2 up, 0 down); PMID 26291555
- ATG16L2: ExTRI2; PMID 37484971
- MCL1: ExTRI2 (2 up, 0 down); PMID 25340740, 25642772
- MUC5AC (mucin 5AC, oligomeric mucus/gel-forming): ExTRI2 (3 up, 0 down); PMID 15485666, 36012669, 36604792
- SNAI1: ExTRI2 (2 up, 0 down); PMID 25746720, 25483191
- IL1B (interleukin 1 beta): ExTRI2 (10 up, 2 down); PMID 21457942, 32176411, 34048808, 28844021, 17386941, 25526310, 31536729, 20556568 and 5 more
- HMOX1: ExTRI2; PMID 18802114
- TLR2: ExTRI2 (3 up, 0 down); PMID 12709026, 17570527
- AKT2: ExTRI2; PMID 24805195
- ISYNA1: ExTRI2; PMID 32317924
- NLRP3: ExTRI2 (2 up, 0 down); PMID 28739881, 34643253
- NUP62: ExTRI2 (2 up, 1 down); PMID 22290431, 38135696, 27308507
- TRAFD1: ExTRI2; PMID 16221674
- TNIK: ExTRI2; PMID 22904686
- TIMP3: ExTRI2 (5 up, 0 down); PMID 37748221
- DEFB4B: ExTRI2 (2 up, 0 down); PMID 18578886
- YAP1: ExTRI2; PMID 30673917
- CCL2: ExTRI2 (14 up, 2 down); PMID 35183823, 25267210, 36967939, 35413623, 33967693, 31630418, 17332487
- MAP1LC3A (microtubule associated protein 1 light chain 3 alpha): ExTRI2; PMID 38135696
- MAP3K11: ExTRI2 (2 up, 0 down); PMID 19586614
- TGFB1: ExTRI2; PMID 16393988
- KDR: ExTRI2; PMID 23149220
- BECN1: ExTRI2 (3 up, 0 down); PMID 22290431, 20798608, 20501938, 31620128, 29929436
- OSCAR (osteoclast associated Ig-like receptor): ExTRI2; PMID 33183053
- ACTA1: ExTRI2; PMID 32275977
- IFNB1: ExTRI2 (8 up, 0 down); PMID 23685241, 28751780, 20047764, 31078259, 26456228, 14530355
- CTNNB1: ExTRI2 (3 up, 0 down); PMID 36858343, 31262711, 12060722
- SMAD2 (SMAD family member 2): ExTRI2; PMID 29577454
- CCR2: ExTRI2; PMID 33967693
- IL27: ExTRI2; PMID 28698313
- PTK2: ExTRI2; PMID 23149220
- IL37 (interleukin 37): ExTRI2; PMID 28041935

Repressed targets (42):
- PARP1 (poly(ADP-ribose) polymerase 1): ExTRI2 (1 up, 1 down); PMID 23794111, 36210699
- MYB (MYB proto-oncogene, transcription factor): ExTRI2; PMID 18093978
- IFIT2 (interferon induced protein with tetratricopeptide repeats 2): ExTRI2; PMID 18927610
- IGKV1-27 (immunoglobulin kappa variable 1-27): ExTRI2 (1 up, 1 down); PMID 32027437, 32313245, 21220427
- IL2 (interleukin 2): ExTRI2 (3 up, 4 down); PMID 10446393, 20351308, 21155952
- CTLA4 (cytotoxic T-lymphocyte associated protein 4): ExTRI2 (0 up, 2 down); PMID 35526485, 38153198, 38082145
- BAX (BCL2 associated X, apoptosis regulator): ExTRI2 (1 up, 2 down); PMID 26627263, 36210699
- CREBBP (CREB binding lysine acetyltransferase): ExTRI2; PMID 19874196
- BAMBI (BMP and activin membrane bound inhibitor): ExTRI2; PMID 28739486
- DOK3 (docking protein 3): ExTRI2; PMID 26548852
- NFKBIA (NFKB inhibitor alpha): ExTRI2 (1 up, 1 down); PMID 31929494, 30619291, 26320176
- CCL20 (C-C motif chemokine ligand 20): ExTRI2 (1 up, 1 down); PMID 25202827, 15069060
- PTEN (phosphatase and tensin homolog): ExTRI2; PMID 25559563
- LAT (linker for activation of T cells): ExTRI2; PMID 23514740
- CASP3 (caspase 3): ExTRI2 (2 up, 4 down); PMID 22886393, 23055197, 23358926, 23794111, 36210699, 20136795
- F11R (F11 receptor): ExTRI2; PMID 25959385
- CDH1 (cadherin 1): ExTRI2 (0 up, 3 down); PMID 31578830, 38135696, 34493304
- FOXO3 (forkhead box O3): ExTRI2; PMID 22290431
- ULK1 (unc-51 like autophagy activating kinase 1): ExTRI2 (1 up, 1 down); PMID 38135696, 34760883
- EGFR (epidermal growth factor receptor): ExTRI2 (1 up, 1 down); PMID 20410275, 29463844
- TNFAIP3 (TNF alpha induced protein 3): ExTRI2 (1 up, 2 down); PMID 16936197, 21127049, 34381441
- TIFAB (TIFA inhibitor): ExTRI2; PMID 19470519
- WNT3A (Wnt family member 3A): ExTRI2 (0 up, 2 down); PMID 35668944, 26807171
- CLDN1 (claudin 1): ExTRI2; PMID 25959385
- RGS2 (regulator of G protein signaling 2): ExTRI2; PMID 34493304
- IL1A (interleukin 1 alpha): ExTRI2; PMID 28844021
- CD40 (CD40 molecule): ExTRI2, TRRUST (1 up, 1 down); PMID 16143987, 23244216, 18253927, 21832282, 18195092, 37921511
- EZH2 (enhancer of zeste 2 polycomb repressive complex 2 subunit): ExTRI2 (1 up, 4 down); PMID 27869166, 33966039, 37951195, 35772492
- P4HA1 (prolyl 4-hydroxylase subunit alpha 1): ExTRI2 (0 up, 2 down); PMID 27120457
- VEGFA (vascular endothelial growth factor A): ExTRI2, TRRUST (2 up, 3 down); PMID 22326918, 30103950, 36678795
- JAK1 (Janus kinase 1): ExTRI2; PMID 21155952
- PPARA (peroxisome proliferator activated receptor alpha): ExTRI2; PMID 33996254
- RIPK1 (receptor interacting serine/threonine kinase 1): ExTRI2 (0 up, 2 down); PMID 36604411
- CXCL1 (C-X-C motif chemokine ligand 1): ExTRI2 (0 up, 2 down); PMID 19091594, 28844021
- MIR206 (microRNA 206): ExTRI2; PMID 26619121
- CRP (C-reactive protein): ExTRI2; PMID 23185365
- BCL2 (BCL2 apoptosis regulator): ExTRI2 (3 up, 3 down); PMID 23794111, 27845876, 26627263, 36210699
- CSF2 (colony stimulating factor 2): ExTRI2 (1 up, 1 down); PMID 19091594, 33932090
- CXCL10 (C-X-C motif chemokine ligand 10): ExTRI2; PMID 18927610
- TAGLN (transgelin): ExTRI2; PMID 33771884
- MTOR (mechanistic target of rapamycin kinase): ExTRI2; PMID 30281815, 34760883
- NFE2L2 (NFE2 like bZIP transcription factor 2): ExTRI2; PMID 31929494

Targets with no sign in the literature, given a positive sign by the database's default rules (24):
- TNFRSF11B (TNF receptor superfamily member 11b): ExTRI2; PMID 25263088
- CALCOCO2 (calcium binding and coiled-coil domain 2): ExTRI2; PMID 21964925
- FGF19 (fibroblast growth factor 19): ExTRI2; PMID 32275977
- PGP (phosphoglycolate phosphatase): ExTRI2; PMID 32226532
- TIRAP (TIR domain containing adaptor protein): ExTRI2; PMID 19898489
- LGALS3BP (galectin 3 binding protein): ExTRI2; PMID 31404116
- IL1R1 (interleukin 1 receptor type 1): ExTRI2; PMID 19232518
- ARHGAP1 (Rho GTPase activating protein 1): ExTRI2; PMID 28024152
- IFNLR1 (interferon lambda receptor 1): ExTRI2; PMID 22644879
- PKM (pyruvate kinase M1/2): ExTRI2; PMID 37746908
- CCL4 (C-C motif chemokine ligand 4): ExTRI2; PMID 29138532
- NTRK1 (neurotrophic receptor tyrosine kinase 1): ExTRI2; PMID 16246731, 18457658
- ZNF274 (zinc finger protein 274): ExTRI2; PMID 16252010
- ECSIT (ECSIT signaling integrator): ExTRI2; PMID 31620128
- NTSR1 (neurotensin receptor 1): ExTRI2; PMID 19012753
- HNRNPA1 (heterogeneous nuclear ribonucleoprotein A1): ExTRI2; PMID 28024152
- TRIP6 (thyroid hormone receptor interactor 6): ExTRI2; PMID 27134758
- PIK3CA (phosphatidylinositol-4,5-bisphosphate 3-kinase catalytic subunit alpha): ExTRI2; PMID 29729098
- TICAM1 (TIR domain containing adaptor molecule 1): ExTRI2, TRRUST; PMID 14530355, 20047764, 14982987
- ALDH1B1 (aldehyde dehydrogenase 1 family member B1): ExTRI2; PMID 34769507
- CCL27 (C-C motif chemokine ligand 27): ExTRI2; PMID 16978841
- NGFR (nerve growth factor receptor): ExTRI2; PMID 19012753
- TNFSF11 (TNF superfamily member 11): ExTRI2; PMID 25263088, 15320903
- KIF23 (kinesin family member 23): ExTRI2; PMID 24128730
